Organism: Mycobacterium ulcerans (strain Agy99)

Sub-pathway: L-glutamate 5-semialdehyde from L-glutamate
Step 1 of 2: Glutamate 5-kinase, gene proB (MUL_3711), UniProt A0PU14, EC 2.7.2.11
  L-glutamate + ATP = L-glutamyl 5-phosphate + ADP [RHEA:14877]
  Location: Cytoplasm
  Evidence for the pathway: by sequence model
Step 2 of 2: Gamma-glutamyl phosphate reductase, gene proA (MUL_3696), UniProt A0PU04, EC 1.2.1.41
  L-glutamate 5-semialdehyde + phosphate + NADP(+) = L-glutamyl 5-phosphate + NADPH + H(+) [RHEA:19541]
  Location: Cytoplasm
  Evidence for the pathway: by sequence model

Pathway: L-proline biosynthesis (amino-acid biosynthesis) in Mycobacterium ulcerans (strain Agy99).
